EC 2.4.1.15: alpha,alpha-trehalose-phosphate synthase (UDP-forming) (BRENDA) (part 1 of 6)
Synonyms: alpha,alpha-trehalose phosphate synthase (UDP-forming), alpha,alpha-trehalose-phosphate synthase (UDP-forming), AtTPS1, AtTPS6, GbTPS, glucosyltransferase, uridine diphosphoglucose phosphate, OtsA, OtsA1, OtsA2, phosphotrehalose-uridine diphosphate transglucosylase, T-6-P, T6P synthase, Ta1210, TPS, TPS1, TPSP, transglucosylase, trehalose 6-phosphate synthase, trehalose 6-phosphate synthase 1, trehalose 6-phosphate synthetase, trehalose phosphate synthase, trehalose phosphate synthetase, trehalose phosphate-uridine diphosphate glucosyltransferase, trehalose-6-P synthase, trehalose-6-phosphate synthase, trehalose-6-phosphate synthase 1, trehalose-6-phosphate synthase/phosphatase, trehalose-6P synthase, trehalose-P synthetase, trehalosephosphate-UDP glucosyl transferase, UDPglucose-glucose-phosphate glucosyltransferase
BRENDA pathways: metabolism of disaccharids
MetaCyc pathways: glycogen biosynthesis III (from alpha-maltose 1-phosphate); trehalose biosynthesis I; trehalose biosynthesis II
KEGG pathways: Biosynthesis of secondary metabolites; Starch and sucrose metabolism

Protein in Saccharomyces cerevisiae: studied in [Londesborough 1991, Vandercammen 1989, De Silva-Udawatta 2001, Noubhani 2000, Blazquez 1994, Chen 2004, Miranda 2007, Chaudhuri 2008, Stiller 2008, Chaudhuri 2009]; lacking vacuolar proteases [Bell 1992]; This UniProt-ID has been deleted [Tao 2008]; gene tps1 [An 2011]; TPS2 (P31688), TPS1 (Q00764) [Kondrak 2012]; TPS1 (Q00764) [Sengupta 2014, Petitjean 2015]
Natural substrates and products in Saccharomyces cerevisiae: UDPglucose + glucose 6-phosphate -> trehalose 6-phosphate + UDP (key enzyme for biosynthesis of trehalose, the major soluble carbohydrate in resting cells) [Bell 1992]; UDPglucose + glucose 6-phosphate -> trehalose 6-phosphate + UDP (TPS1-encoded trehalose-6-phosphate synthase exerts an essential control on the influx into glycolysis. Tps1-mediated protein-protein interactions are important for control of glucose influx into yeast glycolysis) [Noubhani 2000]; UDPglucose + glucose 6-phosphate -> trehalose 6-phosphate + UDP (the enzyme plays a role in the control of glycolysis) [Blazquez 1994]; trehalose is able to protect the integrity of the cells against a variety of environmental stresses such as desiccation, dehydration, heat, cold, and oxidation, probably via reduction of protein denaturation through protein-trehalose interactions, the enzyme might be a radical scavenger [Chen 2004]; UDP-alpha-D-glucose + D-glucose 6-phosphate -> UDP + alpha,alpha-trehalose 6-phosphate (step in trehalose biosynthesis) [Chen 2004]; UDP-alpha-D-glucose + D-glucose 6-phosphate -> UDP + alpha,alpha-trehalose 6-phosphate [Miranda 2007, Chaudhuri 2008, Stiller 2008, An 2011, Kondrak 2012]; UDP-glucose + D-glucose 6-phosphate -> UDP + alpha,alpha-trehalose 6-phosphate [Petitjean 2015]
Substrates and products in Saccharomyces cerevisiae: UDPglucose + glucose 6-phosphate -> trehalose 6-phosphate + UDP [Londesborough 1991, Bell 1992, Vandercammen 1989, De Silva-Udawatta 2001, Noubhani 2000, Blazquez 1994]; UDP-alpha-D-glucose + D-glucose 6-phosphate -> UDP + alpha,alpha-trehalose 6-phosphate [Chen 2004, Tao 2008]; GDP-alpha-D-glucose + D-glucose 6-phosphate -> GDP + alpha,alpha-1,1-trehalose 6-phosphate [Chaudhuri 2009]; TDP-alpha-D-glucose + D-glucose 6-phosphate -> TDP + alpha,alpha-1,1-trehalose 6-phosphate [Chaudhuri 2009]; UDP-alpha-D-glucose + D-fructose 6-phosphate -> UDP + alpha,alpha-1,1-trehalose 6-phosphate (maximum activity with glucose 6-phosphate, followed by mannose 6-phosphate and fructose 6-phosphate) [Chaudhuri 2009]; UDP-alpha-D-glucose + D-glucose 6-phosphate -> UDP + alpha,alpha-1,1-trehalose 6-phosphate (maximum activity with glucose 6-phosphate, followed by mannose 6-phosphate and fructose 6-phosphate) [Chaudhuri 2009]; UDP-alpha-D-glucose + D-mannose 6-phosphate -> UDP + alpha,alpha-1,1-trehalose 6-phosphate (maximum activity with glucose 6-phosphate, followed by mannose 6-phosphate and fructose 6-phosphate) [Chaudhuri 2009]
Metals and ions in Saccharomyces cerevisiae: Mg2+ (optimal concentration is 1-2 mM) [Londesborough 1991]; Mg2+ (2fold stimulation at 5 mM) [Vandercammen 1989]; MnCl2 (stimulation) [Chaudhuri 2009]; ZnCl2 (stimulation) [Chaudhuri 2009]
Activators (+) in Saccharomyces cerevisiae: TPS-activator protein (activation) [Londesborough 1991]; CDTA (2.5 mM, 134% of initial activity) [Chaudhuri 2009]; chondroitin (stimulation, particularly when a pyrimidine glucose nucleotide is used, rather than a purine glucose nucleotide) [Chaudhuri 2009]; EDTA (2.5 mM, 121% of initial activity) [Chaudhuri 2009]; heparin (stimulation, particularly when a pyrimidine glucose nucleotide is used, rather than a purine glucose nucleotide. Heparin helps to retain both stability and activity of the final purified enzyme) [Chaudhuri 2009]; iodoacetamide (1 mM, 245% of initial activity) [Chaudhuri 2009]; iodoacetic acid (0.1 mM, 185% of initial activity) [Chaudhuri 2009]; the trehalose-6-phosphate synthase of Saccharomyces cerevisiae shows 1.76fold enhanced activity after specific methylation at a cysteine residue through 14 kDa cysteine methyltransferase from Saccharomyces cerevisiae [Sengupta 2014]
Inhibitors (-) in Saccharomyces cerevisiae: ADPglucose [Londesborough 1991]; phosphate [Londesborough 1991]; UDPglucuronate [Londesborough 1991]; Mg2+ (inhibition in presence of 1 mM UDP or 1 mM UTP) [Vandercammen 1989]; phosphate (noncompetitive with respect to noth UDPglucose or glucose 6-phosphate; potent noncompetitive inhibitor) [Vandercammen 1989]; Citric acid (2.5 mM, 82% residual activity) [Chaudhuri 2009]; N-ethylmaleimide (1 mM, 83% residual activity) [Chaudhuri 2009]; Sodium azide (2.5 mM, 83% residual activity) [Chaudhuri 2009]
Ki in Saccharomyces cerevisiae: 5 mM for phosphate [Londesborough 1991]; 2 mM for phosphate [Vandercammen 1989]
KM in Saccharomyces cerevisiae: 0.5 mM for UDPglucose [Vandercammen 1989]; 3.5 mM for glucose 6-phosphate [Vandercammen 1989]; 2 mM for UDP-glucose (pH 8.5, 37°C) [Chaudhuri 2009]; 2.17 mM for GDP-glucose (pH 8.5, 37°C) [Chaudhuri 2009]; 2.38 mM for TDP-glucose (pH 8.5, 37°C) [Chaudhuri 2009]; 4.5 mM for D-glucose 6-phosphate (pH 8.5, 37°C) [Chaudhuri 2009]
Specific activity in Saccharomyces cerevisiae: 15 µmol/min/mg [Londesborough 1991]; 0.011 µmol/min/mg (TPS specific activity in glucose, yeast mutant strain tps2delta + pSAL4) [Miranda 2007]; 0.013 µmol/min/mg (TPS specific activity in galactose, yeast mutant strain tps1delta_tps2delta + pSAL4::TPS1) [Miranda 2007]; 0.02 µmol/min/mg (TPS specific activity in glucose, yeast mutant strain tps1delta_tps2delta + pSAL4::TPS1) [Miranda 2007]; 0.055 µmol/min/mg (TPS specific activity in galactose, yeast wild type + pSAL4) [Miranda 2007]; 0.063 µmol/min/mg (TPS specific activity in galactose, yeast mutant strain tps2delta + pSAL4::TPS2) [Miranda 2007]; 0.067 µmol/min/mg (TPS specific activity in glucose, yeast mutant strain tps2delta + pSAL4::TPS2) [Miranda 2007]; 0.073 µmol/min/mg (TPS specific activity in glucose, yeast mutant strain tps2delta + pSAL4::TPS1-TPS2) [Miranda 2007]; 0.078 µmol/min/mg (TPS specific activity in galactose, yeast mutant strain tps2delta + pSAL4::TPS1-TPS2) [Miranda 2007]; 0.079 µmol/min/mg (TPS specific activity in glucose, yeast wild type + pSAL4) [Miranda 2007]; 0.081 µmol/min/mg (TPS specific activity in galactose, yeast mutant strain tps1delta + pSAL4::TPS1-TPS2) [Miranda 2007]; 0.086 µmol/min/mg (TPS specific activity in glucose, yeast mutant strain tps1delta + pSAL4::TPS1-TPS2) [Miranda 2007]; 0.088 µmol/min/mg (TPS specific activity in galactose, yeast mutant strain tps1delta_tps2delta + pSAL4::TPS1-TPS2) [Miranda 2007]; 0.093 µmol/min/mg (TPS specific activity in glucose, yeast mutant strain tps1delta_tps2delta + pSAL4::TPS1-TPS2) [Miranda 2007]; 0.144 µmol/min/mg (TPS specific activity in glucose, yeast mutant strain tps1delta + pSAL4::TPS1) [Miranda 2007]; 0.163 µmol/min/mg (TPS specific activity in galactose, yeast mutant strain tps1delta + pSAL4::TPS1) [Miranda 2007]; the activity of trehalose-6-phosphate synthase is concentration dependent [Chaudhuri 2008]; 0.01 µmol/min/mg (preparation of trehalose-6-phosphate synthase from Saccharomyces cerevisiae, preparation step soluble supernatant) [Chaudhuri 2008]; 0.49 µmol/min/mg (preparation of trehalose-6-phosphate synthase from Saccharomyces cerevisiae, preparation step ammonimum sulfate fractionation) [Chaudhuri 2008]; 0.74 µmol/min/mg (preparation of trehalose-6-phosphate synthase from Saccharomyces cerevisiae, preparation step HPGPLC on TSK G2000SW) [Chaudhuri 2008]; 1.58 µmol/min/mg (preparation of trehalose-6-phosphate synthase from Saccharomyces cerevisiae, preparation step HPGPLC on HiLoad 16/60 Superdex 200) [Chaudhuri 2008]
Specific activity in Saccharomyces cerevisiae: 1.48 µmol/min/mg (pH 8.5, 37°C) [Chaudhuri 2009]; 1.58 µmol/min/mg (pH 8.5, 37°C, presence of heparin) [Chaudhuri 2009]
Function in Saccharomyces cerevisiae: malfunction (stress hypersensitivity of mutants deleted for gene TPS1. At 42°C, the viability of the tps1DELTA mutant sharply drops by several decades, whereas the viability of the wild-type TPS1 strain remains almost unchanged. The the mal- BY4741 strain is unable to import trehalose. Overview of the impact of the different stresses on the drop of viability in wild-type and mdeletion mutants. The tps1DELTA mutant rapidly loses its ATP content in response to heat shock at 42°C) [Petitjean 2015]; metabolism (gene TPS1 encodes the first enzyme in trehalose biosynthetic pathway, trehalose is a stress protectant) [Petitjean 2015]; physiological function (the Tps1 protein is essential to maintain ATP levels during heat shock. Tps1 is endowed with a regulatory function in energy homeostasis, which is essential to withstand adverse conditions and maintain cellular integrity. Tps1, not trehalose, is important for yeast viability in response to various kinds of stresses. Contribution of the Tps1 protein to thermotolerance and acquired thermotolerance, enzyme deletion mutants show highly reduced growth at 42°C in contrast to the wild-type enzyme) [Petitjean 2015]
Post-translational modification in Saccharomyces cerevisiae: glycoprotein (protein/sugar ratio is 10.75) [Chaudhuri 2009]; side-chain modification (the trehalose-6-phosphate synthase of Saccharomyces cerevisiae shows 1.76fold enhanced activity after specific methylation at a cysteine residue through 14 kDa cysteine methyltransferase from Saccharomyces cerevisiae) [Sengupta 2014]
Variants in Saccharomyces cerevisiae: H223Y (catalytically more active than wild-type enzyme) [De Silva-Udawatta 2001]; activity of T6P synthase and the accumulation of trehalose during ethanol fermentation are significantly improved by overexpression of TPS1, and especially at 38°C cmpared to 30°C, no obvious difference occurs in the activity of T6P synthase and the trehalose concentration for wild-type strain 10151, and transformed strains 10151-URA3 and 10151-pI-RED1, indicating that the expression of URA3 and YAP1 genes, markers of the expression plasmid, does not affect the synthesis of trehalose [An 2011]; transgenic Solanum tunerosum plants expressing the yeast TPS1 gene show enhanced drought tolerance, 379 genes of known function in potato show at least a 2fold change in expression across genotypes, stress levels or the interaction between these factors, wild-type leaves have twice as many genes with altered expression in response to stress than TPS1 transgenic leaves, the transgenic and wildtype plants show different contents in sugar metabolites in leaves under drought conditions, four transcription factors are uniquely up-regulated in TPS1 transgenic leaves, phenotypes, overview. Microarray transcriptional and metabolic analysis of the transgenic, drought-tolerant potato line [Kondrak 2012]; D156G (site-directed mutagenesis of a catalytic site residue, catalytically inactive Tps1 mutant variant) [Petitjean 2015]; construction of a tps1DELTA and a tps1-156 deletion mutant [Petitjean 2015]; W111S (site-directed mutagenesis of a catalytic site residue) [Petitjean 2015]; Y102V (site-directed mutagenesis of a catalytic site residue) [Petitjean 2015]
Subunits in Saccharomyces cerevisiae: oligomer (x * 115000 + x * 57000, complex of EC 2.4.1.15/EC 3.1.3.12, SDS-PAGE) [Londesborough 1991]; x * 56200, calculation from nucleotide sequence [Bell 1992]; x * 55000, isozyme TPS1, x * 100000, isozyme TPS2, x * 105000, isozyme TPS3, SDS-PAGE [Bell 1992]; Tps1p subunit exhibits TPS catalytic activity in the absence of other TPS complex proteins [De Silva-Udawatta 2001]
Molecular weight in Saccharomyces cerevisiae: 57000 Da (x * 115000 + x * 57000, complex of EC 2.4.1.15/EC 3.1.3.12, SDS-PAGE) [Londesborough 1991]; 115000 Da (x * 115000 + x * 57000, complex of EC 2.4.1.15/EC 3.1.3.12, SDS-PAGE) [Londesborough 1991]; 300000 Da (complex of EC 2.4.1.15/EC 3.1.3.12, gel filtration) [Londesborough 1991]; 55000 Da (x * 55000, isozyme TPS1, x * 100000, isozyme TPS2, x * 105000, isozyme TPS3, SDS-PAGE) [Bell 1992]; 56200 Da (x * 56200, calculation from nucleotide sequence) [Bell 1992]; 100000 Da (x * 55000, isozyme TPS1, x * 100000, isozyme TPS2, x * 105000, isozyme TPS3, SDS-PAGE) [Bell 1992]; 105000 Da (x * 55000, isozyme TPS1, x * 100000, isozyme TPS2, x * 105000, isozyme TPS3, SDS-PAGE) [Bell 1992]; 630000 Da (gel filtration) [Bell 1992]; 59000 Da (estimated by HPGPLC using a Ultropak G2000SW column and by SDS-PAGE) [Chaudhuri 2008]; 56210 Da (calculated from sequence of cDNA) [Tao 2008]
pH optimum in Saccharomyces cerevisiae: 8.5 (activity assay) [Chaudhuri 2008]; 8.5 [Chaudhuri 2009]
Temperature optimum in Saccharomyces cerevisiae: 37 °C (activity assay) [Chaudhuri 2008]; 40 °C [Chaudhuri 2009]; 35 °C (assay at) [An 2011]; 37 °C (assay at) [Sengupta 2014]
pH stability in Saccharomyces cerevisiae: 4.5 (40 min, 19% residual activity) [Chaudhuri 2009]; 8.5 (stable at alkaline pH values, 100% stability at pH 8.5) [Chaudhuri 2009]
Thermal stability in Saccharomyces cerevisiae: 40 °C (stable within) [Chaudhuri 2009]
Stability in Saccharomyces cerevisiae: heparin helps to retain both stability and activity of the final purified enzyme [Chaudhuri 2009]
Storage in Saccharomyces cerevisiae: -20°C, 1 mM Bis-Tris buffer, pH 6.3 [Bell 1992]
Cloning in Saccharomyces cerevisiae: isozyme TPS1 [Bell 1992]; expression of glutathione-S-transferase-Tps1p fusion protein in Escherichia coli [De Silva-Udawatta 2001]; a translational trehalose-6-phosphate synthase - trehalose-6-phosphate phosphatase, TPS-TPP, gene-fusion is constructed and subcloned into the pBluescript SK vector, into the yeast expression vector pSal4, and into the pBin19 vector for transformation of Arabidopsis thaliana [Miranda 2007]; the TPS1 gene of Saccharomyces cerevisiae is cloned into pBluescript II SK, in addition a binary vector for transformation of potato plants is constructed [Stiller 2008]; gene TPS1, Saccharomyces cerevisiae strain 10151 is used as host strain for transformation and overexpression, strains EP-1 and 14801 are used for preparing chromosomal DNAs [An 2011]; expression of the TPS1 gene in transgenic Solanum tuberosum, usage of potato wild-type drought-sensitive cultivar White Lady [Kondrak 2012]
Purification in Saccharomyces cerevisiae: trehalose-6-phosphate synthase/phosphatase complex, EC 2.4.1.15/EC 3.1.3.12 [Londesborough 1991]; glutathione-S-transferase-Tps1p fusion protein expressed in E. coli [De Silva-Udawatta 2001]; crude extract is prepared, the enzyme is isolated by ammonium sulfate fractionation and high performance gel permeation liquid chromatography, using a HiLoad 16/60 Superdex 200 and a Ultropak TSK G2000SW column [Chaudhuri 2008]; heparin helps to retain both stability and activity of the final purified enzyme [Chaudhuri 2009]
Application in Saccharomyces cerevisiae: agriculture (the results demonstrate that engineering trehalose metabolism with a yeast TPS-TPP bifunctional enzyme confers multiple stress protection in plants, comprising a potential tool to improve stress-tolerance in crops) [Miranda 2007]; agriculture (improvement of drought tolerance of potato plants) [Stiller 2008]
Names used in Saccharomyces cerevisiae: TPS1 [Chen 2004, Miranda 2007, Stiller 2008, Tao 2008, An 2011, Petitjean 2015]; trehalose-6-phosphate synthase [Chen 2004, Miranda 2007, Stiller 2008, An 2011, Sengupta 2014]; alpha,alpha-trehalose-phosphate synthase (UDP-forming) [Chaudhuri 2008]; TPS [Chaudhuri 2008]; trehalose-6-phosphate synthase (key subunit of the trehalose synthase complex) [Chaudhuri 2008]; trehalose 6-phosphate synthase 1 [Tao 2008]; T6P synthase [An 2011]; trehalose-6-phosphate synthase 1 [Kondrak 2012]; trehalose-6P synthase [Petitjean 2015]

Protein in Drosophila melanogaster: gene tps1 [Chen 2004]; Tps1 (Q9Y119) (TPS1) [Kern 2012]
Natural substrates and products in Drosophila melanogaster: trehalose is able to protect the integrity of the cells against a variety of environmental stresses such as desiccation, dehydration, heat, cold, and oxidation, probably via reduction of protein denaturation through protein-trehalose interactions, in flying insects trehalose content is especially high in hemolymph and thorax muscles and is consumed during flight [Chen 2004]; UDP-alpha-D-glucose + D-glucose 6-phosphate -> UDP + alpha,alpha-1,1-trehalose 6-phosphate (step in trehalose biosynthesis) [Chen 2004]; UDP-alpha-D-glucose + D-glucose 6-phosphate -> UDP + alpha,alpha-trehalose 6-phosphate [Kern 2012]
Substrates and products in Drosophila melanogaster: UDP-alpha-D-glucose + D-glucose 6-phosphate -> UDP + alpha,alpha-trehalose 6-phosphate [Chen 2004]; UDP-alpha-D-glucose + D-glucose 6-phosphate -> UDP + alpha,alpha-trehalose 6-phosphate (the enzyme is substrate-specific) [Kern 2012]
Inhibitors (-) in Drosophila melanogaster: 2,6-diamino-4-(2,4-dichlorophenyl)-4H-thiopyran-3,5-dicarbonitrile [Kern 2012]; 2,6-diamino-4-(2-methylphenyl)-4H-thiopyran-3,5-dicarbonitrile [Kern 2012]; 2,6-diamino-4-(3,4-dichlorophenyl)-4H-thiopyran-3,5-dicarbonitrile [Kern 2012]; 2,6-diamino-4-(3-bromophenyl)-4H-thiopyran-3,5-dicarbonitrile [Kern 2012]; 2,6-diamino-4-(3-chlorophenyl)-4H-thiopyran-3,5-dicarbonitrile [Kern 2012]; 2,6-diamino-4-(3-fluorophenyl)-4H-thiopyran-3,5-dicarbonitrile [Kern 2012]; 2,6-diamino-4-(3-iodophenyl)-4H-thiopyran-3,5-dicarbonitrile [Kern 2012]; 2,6-diamino-4-(4,5-dihydrofuran-3-yl)-4H-thiopyran-3,5-dicarbonitrile [Kern 2012]; 2,6-diamino-4-(4,5-dihydrothiophen-3-yl)-4H-thiopyran-3,5-dicarbonitrile [Kern 2012]; 2,6-diamino-4-(4-bromo-5-ethylthiophen-2-yl)-4H-thiopyran-3,5-dicarbonitrile [Kern 2012]; 2,6-diamino-4-(4-bromo-5-methylthiophen-2-yl)-4H-thiopyran-3,5-dicarbonitrile [Kern 2012]; 2,6-diamino-4-(4-bromothiophen-2-yl)-4H-thiopyran-3,5-dicarbonitrile [Kern 2012]; 2,6-diamino-4-(4-chlorophenyl)-4H-thiopyran-3,5-dicarbonitrile [Kern 2012]; 2,6-diamino-4-(4-methylphenyl)-4H-thiopyran-3,5-dicarbonitrile [Kern 2012]; 2,6-diamino-4-(4-nitrophenyl)-4H-thiopyran-3,5-dicarbonitrile [Kern 2012]; 2,6-diamino-4-(5-bromothiophen-2-yl)-4H-thiopyran-3,5-dicarbonitrile [Kern 2012]; 2,6-diamino-4-(5-chlorothiophen-2-yl)-4H-thiopyran-3,5-dicarbonitrile [Kern 2012]; 2,6-diamino-4-(5-ethylthiophen-2-yl)-4H-thiopyran-3,5-dicarbonitrile [Kern 2012]; 2,6-diamino-4-(5-nitrothiophen-2-yl)-4H-thiopyran-3,5-dicarbonitrile [Kern 2012]; 2,6-diamino-4-(cyclohex-2-en-1-yl)-4H-thiopyran-3,5-dicarbonitrile [Kern 2012]; 2,6-diamino-4-(cyclohex-3-en-1-yl)-4H-thiopyran-3,5-dicarbonitrile [Kern 2012]; 2,6-diamino-4-cyclohexyl-4H-thiopyran-3,5-dicarbonitrile [Kern 2012]; 2,6-diamino-4-phenyl-4H-thiopyran-3,5-dicarbonitrile [Kern 2012]; 2,6-diamino-4-[3-(trifluoromethyl)phenyl]-4H-thiopyran-3,5-dicarbonitrile [Kern 2012]; 2,6-diamino-4-[4-(trifluoromethyl)phenyl]-4H-thiopyran-3,5-dicarbonitrile [Kern 2012]; 3-amino-4-formyl-2-[2-oxo-2-(tricyclo[3.3.1.13,7]dec-1-yl)ethyl]cyclopent-3-ene-1,1,2-tricarbonitrile [Kern 2012]; 6-amino-4-(3,4-dichlorophenyl)-2-thioxo-1,2,3,4-tetrahydropyridine-3,5-dicarbonitrile [Kern 2012]; 8-chloro-11-(piperazin-1-yl)-6,11-dihydro-5H-benzo[5,6]cyclohepta[1,2-b]pyridine [Kern 2012]; 8-hydroxy-2,4-dimethyl-7H-chromen-7-one [Kern 2012]; methyl 2-chloro-5-(5-[(Z)-[3-(2,4-dimethylphenyl)-4-oxo-2-thioxo-1,3-thiazolidin-5-ylidene]methyl]furan-2-yl)benzoate [Kern 2012]
Inhibitors (-) in Drosophila melanogaster: inhibitor screening amongst over 115000 synthetic compounds, structure-function relationship analysis of 4-substituted 2,6-diamino-3,5-dicyano-4H-thiopyrans, overview [Kern 2012]; O,O-diphenyl [(2E)-2-[2-(2-chlorophenyl)hydrazinylidene]-2-cyanoethanethioyl]phosphoramidothioate [Kern 2012]
IC50 in Drosophila melanogaster: 0.0002 mM for 2,6-diamino-4-(3,4-dichlorophenyl)-4H-thiopyran-3,5-dicarbonitrile (2 mM phosphoenol pyruvate, 2% (w/v) NaCl, 0.5% (w/v) KCl, 10 mM MgCl2, 1 mM dithiothreitol, 1.5 U/ml pyruvate kinase, pH 7.5 22 °C) [Kern 2012]; 0.0008 mM for 2,6-diamino-4-(4-bromo-5-methylthiophen-2-yl)-4H-thiopyran-3,5-dicarbonitrile (2 mM phosphoenol pyruvate, 2% (w/v) NaCl, 0.5% (w/v) KCl, 10 mM MgCl2, 1 mM dithiothreitol, 1.5 U/ml pyruvate kinase, pH 7.5 22 °C) [Kern 2012]; 0.0012 mM for 2,6-diamino-4-(3-chlorophenyl)-4H-thiopyran-3,5-dicarbonitrile (2 mM phosphoenol pyruvate, 2% (w/v) NaCl, 0.5% (w/v) KCl, 10 mM MgCl2, 1 mM dithiothreitol, 1.5 U/ml pyruvate kinase, pH 7.5 22 °C) [Kern 2012]; 0.0012 mM for 2,6-diamino-4-(3-bromophenyl)-4H-thiopyran-3,5-dicarbonitrile (2 mM phosphoenol pyruvate, 2% (w/v) NaCl, 0.5% (w/v) KCl, 10 mM MgCl2, 1 mM dithiothreitol, 1.5 U/ml pyruvate kinase, pH 7.5 22 °C) [Kern 2012]; 0.0014 mM for 3-amino-4-formyl-2-[2-oxo-2-(tricyclo[3.3.1.13,7]dec-1-yl)ethyl]cyclopent-3-ene-1,1,2-tricarbonitrile (2 mM phosphoenol pyruvate, 2% (w/v) NaCl, 0.5% (w/v) KCl, 10 mM MgCl2, 1 mM dithiothreitol, 1.5 U/ml pyruvate kinase, pH 7.5 22 °C) [Kern 2012]; 0.0014 mM for 2,6-diamino-4-cyclohexyl-4H-thiopyran-3,5-dicarbonitrile (2 mM phosphoenol pyruvate, 2% (w/v) NaCl, 0.5% (w/v) KCl, 10 mM MgCl2, 1 mM dithiothreitol, 1.5 U/ml pyruvate kinase, pH 7.5 22 °C) [Kern 2012]; 0.0026 mM for 2,6-diamino-4-(3-iodophenyl)-4H-thiopyran-3,5-dicarbonitrile (2 mM phosphoenol pyruvate, 2% (w/v) NaCl, 0.5% (w/v) KCl, 10 mM MgCl2, 1 mM dithiothreitol, 1.5 U/ml pyruvate kinase, pH 7.5 22 °C) [Kern 2012]; 0.0028 mM for O,O-diphenyl [(2E)-2-[2-(2-chlorophenyl)hydrazinylidene]-2-cyanoethanethioyl]phosphoramidothioate (2 mM phosphoenol pyruvate, 2% (w/v) NaCl, 0.5% (w/v) KCl, 10 mM MgCl2, 1 mM dithiothreitol, 1.5 U/ml pyruvate kinase, pH 7.5 22 °C) [Kern 2012]; 0.0029 mM for 2,6-diamino-4-(cyclohex-2-en-1-yl)-4H-thiopyran-3,5-dicarbonitrile (2 mM phosphoenol pyruvate, 2% (w/v) NaCl, 0.5% (w/v) KCl, 10 mM MgCl2, 1 mM dithiothreitol, 1.5 U/ml pyruvate kinase, pH 7.5 22 °C) [Kern 2012]; 0.00371 mM for 2,6-diamino-4-[3-(trifluoromethyl)phenyl]-4H-thiopyran-3,5-dicarbonitrile (2 mM phosphoenol pyruvate, 2% (w/v) NaCl, 0.5% (w/v) KCl, 10 mM MgCl2, 1 mM dithiothreitol, 1.5 U/ml pyruvate kinase, pH 7.5 22 °C) [Kern 2012]; 0.004 mM for 2,6-diamino-4-(4-bromothiophen-2-yl)-4H-thiopyran-3,5-dicarbonitrile (2 mM phosphoenol pyruvate, 2% (w/v) NaCl, 0.5% (w/v) KCl, 10 mM MgCl2, 1 mM dithiothreitol, 1.5 U/ml pyruvate kinase, pH 7.5 22 °C) [Kern 2012]
IC50 in Drosophila melanogaster: 0.0045 mM for 2,6-diamino-4-(4-chlorophenyl)-4H-thiopyran-3,5-dicarbonitrile (2 mM phosphoenol pyruvate, 2% (w/v) NaCl, 0.5% (w/v) KCl, 10 mM MgCl2, 1 mM dithiothreitol, 1.5 U/ml pyruvate kinase, pH 7.5 22 °C) [Kern 2012]; 0.0045 mM for 2,6-diamino-4-(5-bromothiophen-2-yl)-4H-thiopyran-3,5-dicarbonitrile (2 mM phosphoenol pyruvate, 2% (w/v) NaCl, 0.5% (w/v) KCl, 10 mM MgCl2, 1 mM dithiothreitol, 1.5 U/ml pyruvate kinase, pH 7.5 22 °C) [Kern 2012]; 0.0046 mM for 2,6-diamino-4-(cyclohex-3-en-1-yl)-4H-thiopyran-3,5-dicarbonitrile (2 mM phosphoenol pyruvate, 2% (w/v) NaCl, 0.5% (w/v) KCl, 10 mM MgCl2, 1 mM dithiothreitol, 1.5 U/ml pyruvate kinase, pH 7.5 22 °C) [Kern 2012]; 0.005 mM for 2,6-diamino-4-(3-fluorophenyl)-4H-thiopyran-3,5-dicarbonitrile (2 mM phosphoenol pyruvate, 2% (w/v) NaCl, 0.5% (w/v) KCl, 10 mM MgCl2, 1 mM dithiothreitol, 1.5 U/ml pyruvate kinase, pH 7.5 22 °C) [Kern 2012]; 0.0054 mM for 2,6-diamino-4-(5-nitrothiophen-2-yl)-4H-thiopyran-3,5-dicarbonitrile (2 mM phosphoenol pyruvate, 2% (w/v) NaCl, 0.5% (w/v) KCl, 10 mM MgCl2, 1 mM dithiothreitol, 1.5 U/ml pyruvate kinase, pH 7.5 22 °C) [Kern 2012]; 0.0059 mM for 2,6-diamino-4-(5-chlorothiophen-2-yl)-4H-thiopyran-3,5-dicarbonitrile (2 mM phosphoenol pyruvate, 2% (w/v) NaCl, 0.5% (w/v) KCl, 10 mM MgCl2, 1 mM dithiothreitol, 1.5 U/ml pyruvate kinase, pH 7.5 22 °C) [Kern 2012]; 0.0062 mM for 8-chloro-11-(piperazin-1-yl)-6,11-dihydro-5H-benzo[5,6]cyclohepta[1,2-b]pyridine (2 mM phosphoenol pyruvate, 2% (w/v) NaCl, 0.5% (w/v) KCl, 10 mM MgCl2, 1 mM dithiothreitol, 1.5 U/ml pyruvate kinase, pH 7.5 22 °C) [Kern 2012]; 0.0086 mM for 8-hydroxy-2,4-dimethyl-7H-chromen-7-one (2 mM phosphoenol pyruvate, 2% (w/v) NaCl, 0.5% (w/v) KCl, 10 mM MgCl2, 1 mM dithiothreitol, 1.5 U/ml pyruvate kinase, pH 7.5 22 °C) [Kern 2012]; 0.0094 mM for methyl 2-chloro-5-(5-[(Z)-[3-(2,4-dimethylphenyl)-4-oxo-2-thioxo-1,3-thiazolidin-5-ylidene]methyl]furan-2-yl)benzoate (2 mM phosphoenol pyruvate, 2% (w/v) NaCl, 0.5% (w/v) KCl, 10 mM MgCl2, 1 mM dithiothreitol, 1.5 U/ml pyruvate kinase, pH 7.5 22 °C) [Kern 2012]; 0.0129 mM for 2,6-diamino-4-(4-methylphenyl)-4H-thiopyran-3,5-dicarbonitrile (2 mM phosphoenol pyruvate, 2% (w/v) NaCl, 0.5% (w/v) KCl, 10 mM MgCl2, 1 mM dithiothreitol, 1.5 U/ml pyruvate kinase, pH 7.5 22 °C) [Kern 2012]; 0.0287 mM for 2,6-diamino-4-(4-nitrophenyl)-4H-thiopyran-3,5-dicarbonitrile (2 mM phosphoenol pyruvate, 2% (w/v) NaCl, 0.5% (w/v) KCl, 10 mM MgCl2, 1 mM dithiothreitol, 1.5 U/ml pyruvate kinase, pH 7.5 22 °C) [Kern 2012]
IC50 in Drosophila melanogaster: 0.0631 mM for 2,6-diamino-4-(4,5-dihydrothiophen-3-yl)-4H-thiopyran-3,5-dicarbonitrile (2 mM phosphoenol pyruvate, 2% (w/v) NaCl, 0.5% (w/v) KCl, 10 mM MgCl2, 1 mM dithiothreitol, 1.5 U/ml pyruvate kinase, pH 7.5 22 °C) [Kern 2012]; 0.0665 mM for 2,6-diamino-4-(5-ethylthiophen-2-yl)-4H-thiopyran-3,5-dicarbonitrile (2 mM phosphoenol pyruvate, 2% (w/v) NaCl, 0.5% (w/v) KCl, 10 mM MgCl2, 1 mM dithiothreitol, 1.5 U/ml pyruvate kinase, pH 7.5 22 °C) [Kern 2012]; 0.1 mM for 2,6-diamino-4-(2-methylphenyl)-4H-thiopyran-3,5-dicarbonitrile (2 mM phosphoenol pyruvate, 2% (w/v) NaCl, 0.5% (w/v) KCl, 10 mM MgCl2, 1 mM dithiothreitol, 1.5 U/ml pyruvate kinase, pH 7.5 22 °C) [Kern 2012]; 0.1 mM for 2,6-diamino-4-(2,4-dichlorophenyl)-4H-thiopyran-3,5-dicarbonitrile (2 mM phosphoenol pyruvate, 2% (w/v) NaCl, 0.5% (w/v) KCl, 10 mM MgCl2, 1 mM dithiothreitol, 1.5 U/ml pyruvate kinase, pH 7.5 22 °C) [Kern 2012]; 0.1 mM for 2,6-diamino-4-[4-(trifluoromethyl)phenyl]-4H-thiopyran-3,5-dicarbonitrile (2 mM phosphoenol pyruvate, 2% (w/v) NaCl, 0.5% (w/v) KCl, 10 mM MgCl2, 1 mM dithiothreitol, 1.5 U/ml pyruvate kinase, pH 7.5 22 °C) [Kern 2012]; 0.1 mM for 2,6-diamino-4-(4-bromo-5-ethylthiophen-2-yl)-4H-thiopyran-3,5-dicarbonitrile (2 mM phosphoenol pyruvate, 2% (w/v) NaCl, 0.5% (w/v) KCl, 10 mM MgCl2, 1 mM dithiothreitol, 1.5 U/ml pyruvate kinase, pH 7.5 22 °C) [Kern 2012]; 0.1 mM for 2,6-diamino-4-(4,5-dihydrofuran-3-yl)-4H-thiopyran-3,5-dicarbonitrile (2 mM phosphoenol pyruvate, 2% (w/v) NaCl, 0.5% (w/v) KCl, 10 mM MgCl2, 1 mM dithiothreitol, 1.5 U/ml pyruvate kinase, pH 7.5 22 °C) [Kern 2012]; 0.1 mM for 6-amino-4-(3,4-dichlorophenyl)-2-thioxo-1,2,3,4-tetrahydropyridine-3,5-dicarbonitrile (2 mM phosphoenol pyruvate, 2% (w/v) NaCl, 0.5% (w/v) KCl, 10 mM MgCl2, 1 mM dithiothreitol, 1.5 U/ml pyruvate kinase, pH 7.5 22 °C) [Kern 2012]; 789 mM for 2,6-diamino-4-phenyl-4H-thiopyran-3,5-dicarbonitrile (2 mM phosphoenol pyruvate, 2% (w/v) NaCl, 0.5% (w/v) KCl, 10 mM MgCl2, 1 mM dithiothreitol, 1.5 U/ml pyruvate kinase, pH 7.5 22 °C) [Kern 2012]
Function in Drosophila melanogaster: physiological function (trehalose phosphate synthase is the crucial enzyme for the biosynthesis of trehalose, the main haemolymph sugar of insects) [Kern 2012]
Variants in Drosophila melanogaster: overexpression of the enzyme in flies increases their tolerance to anoxia and shortens the recovery time [Chen 2004]
pH optimum in Drosophila melanogaster: 7.5 (assay at) [Kern 2012]
Temperature optimum in Drosophila melanogaster: 22 °C (assay at room temperature) [Kern 2012]
Cloning in Drosophila melanogaster: DNA and amino acid sequence determination and analysis, overexpression in transgenic flies, functional expression in HEK-293 cells [Chen 2004]; gene dmtps1, phylgenetic analysis, expression of His-tagged TPS1 in Escherichia coli strain BL21 [Kern 2012]
Purification in Drosophila melanogaster: recombinant His-tagged TPS1 from Escherichia coli strain BL21 by nickel affinity chromatography [Kern 2012]
Application in Drosophila melanogaster: drug development (TPS is a potential insecticidal molecular target, 4-substituted 2,6-diamino-3,5-dicyano-4H-thiopyrans may serve as lead compounds in for the development of insecticides with a distinct mode of action) [Kern 2012]
Names used in Drosophila melanogaster: TPS1 [Chen 2004, Kern 2012]; trehalose-6-phosphate synthase [Chen 2004, Kern 2012]; TPS [Kern 2012]; trehalose phosphate synthase [Kern 2012]

References:
[Londesborough 1991] Londesborough, J.; Vuorio, O. Trehalose-6-phosphate synthase/phosphatase complex from bakers' yeast: purification of a proteolytically activated form (1991), J. Gen. Microbiol., 137, 323-330.
[Bell 1992] Bell, W.; Klaassen, P.; Ohnacker, M.; Boller, T.; Herweijer, M.; Schoppink, P.; van der Zee, P.; Wiemken, A. Characterization of the 56-kDa subunit of yeast trehalose-6-phosphate synthase and cloning of its gene reveal its identity with the product of CIF1, a regulator of carbon catabolite inactivation (1992), Eur. J. Biochem., 209, 951-959.
[Vandercammen 1989] Vandercammen, A.; Francois, J.; Hers, H.G. Characterization of trehalose-6-phosphate synthase and trehalose-6-phosphate phosphatase of Saccharomyces cerevisiae (1989), Eur. J. Biochem., 182, 613-620.
[De Silva-Udawatta 2001] De Silva-Udawatta, M.N.; Cannon, J.F. Roles of trehalose phosphate synthase in yeast glycogen metabolism and sporulation (2001), Mol. Microbiol., 40, 1345-1356.
[Noubhani 2000] Noubhani, A.; Bunoust, O.; Rigoulet, M.; Thevelein, J.M. Reconstitution of ethanolic fermentation in permeabilized spheroplasts of wild-type and trehalose-6-phosphate synthase mutants of the yeast Saccharomyces cerevisiae (2000), Eur. J. Biochem., 267, 4566-4576.
[Blazquez 1994] Blazquez, M.A.; Stucka, R.; Feldmann, H.; Gancedo, C. Trehalose-6-P synthase is dispensable for growth on glucose but not for spore germination in Schizosaccharomyces pombe (1994), J. Bacteriol., 176, 3895-3902.
[Chen 2004] Chen, Q.; Haddad, G.G. Role of trehalose phosphate synthase and trehalose during hypoxia: from flies to mammals (2004), J. Exp. Biol., 207, 3125-3129.
[Miranda 2007] Miranda, J.A.; Avonce, N.; Suarez, R.; Thevelein, J.M.; Van Dijck, P.; Iturriaga, G. A bifunctional TPS-TPP enzyme from yeast confers tolerance to multiple and extreme abiotic-stress conditions in transgenic Arabidopsis (2007), Planta, 226, 1411-1421.
[Chaudhuri 2008] Chaudhuri, P.; Basu, A.; Ghosh, A.K. Aggregation dependent enhancement of trehalose-6-phosphate synthase activity in Saccharomyces cerevisiae (2008), Biochim. Biophys. Acta, 1780, 289-297.
[Stiller 2008] Stiller, I.; Dulai, S.; Kondrak, M.; Tarnai, R.; Szabo, L.; Toldi, O.; Banfalvi, Z. Effects of drought on water content and photosynthetic parameters in potato plants expressing the trehalose-6-phosphate synthase gene of Saccharomyces cerevisiae (2008), Planta, 227, 299-308.
[Chaudhuri 2009] Chaudhuri, P.; Basu, A.; Sengupta, S.; Lahiri, S.; Dutta, T.; Ghosh, A.K. Studies on substrate specificity and activity regulating factors of trehalose-6-phosphate synthase of Saccharomyces cerevisiae (2009), Biochim. Biophys. Acta, 1790, 368-374.
[Tao 2008] Tao, D.; Mu, Y.; Fu, F-L.; Li, W-C. Transformation of maize with trehalose synthase gene cloned from Saccharomyces cerevisiae (2008), Biotechnology, 7, 258-265.
[An 2011] An, M.Z.; Tang, Y.Q.; Mitsumasu, K.; Liu, Z.S.; Shigeru, M.; Kenji, K. Enhanced thermotolerance for ethanol fermentation of Saccharomyces cerevisiae strain by overexpression of the gene coding for trehalose-6-phosphate synthase (2011), Biotechnol. Lett., 33, 1367-1374.
[Kondrak 2012] Kondrak, M.; Marincs, F.; Antal, F.; Juhasz, Z.; Banfalvi, Z. Effects of yeast trehalose-6-phosphate synthase 1 on gene expression and carbohydrate contents of potato leaves under drought stress conditions (2012), BMC Plant Biol., 12, 74.
[Kern 2012] Kern, C.; Wolf, C.; Bender, F.; Berger, M.; Noack, S.; Schmalz, S.; Ilg, T. Trehalose-6-phosphate synthase from the cat flea Ctenocephalides felis and Drosophila melanogaster: gene identification, cloning, heterologous functional expression and identification of inhibitors by high throughput screening (2012), Insect Mol. Biol., 21, 456-471.
[Sengupta 2014] Sengupta, S.; Banerjee, S.; Lahiri, S.; Dutta, T.; Dhar, T.K.; Ghosh, A.K. Purification, characterization, sequencing and molecular cloning of a novel cysteine methyltransferase that regulates trehalose-6-phosphate synthase from Saccharomyces cerevisiae (2014), Biochim. Biophys. Acta, 1840, 1861-1871.
[Petitjean 2015] Petitjean, M.; Teste, M.A.; Francois, J.M.; Parrou, J.L. Yeast tolerance to various stresses relies on the trehalose-6P synthase (Tps1) protein, not on trehalose (2015), J. Biol. Chem., 290, 16177-16190.